A0A0R4J0A4
Organism: Mus musculus

Ligands in cell-cell communication lists:
1. Pdgfc (Platelet-derived growth factor C): listed by OmniPath ligrecextra; stimulation; PMID 32196115
2. Pgf (Placenta growth factor): listed by OmniPath ligrecextra; stimulation; PMID 16633338, 17145710, 9452434, 20660291, 27009237, 14684734, 8700872, 11069911, 29193887, 19029957
3. Pigf (GPI ethanolamine phosphate transferase, stabilizing subunit): listed by OmniPath ligrecextra; PMID 22177802, 7929268
4. Plg (Plasminogen): listed by OmniPath ligrecextra; PMID 32196115
5. Vegfb (Vascular endothelial growth factor B): listed by OmniPath ligrecextra; stimulation; PMID 16633338, 97517301, 29397867, 26285753, 10409677, 21071413, 9751730, 11181169, 20501651, 18988627, 23331499
6. Vegfc (Vascular endothelial growth factor C): listed by OmniPath ligrecextra; stimulation; PMID 32196115
7. Vegfd (Vascular endothelial growth factor D): listed by OmniPath ligrecextra; stimulation; PMID 32196115